Reaction: 220.793969935 Photon (608 to 666 nm, orange/red) (MNXM145673) [side 1] + 638.34334497 Photon (659 to 684 nm, red) (MNXM145690) [side 1] + 733.622391471 Photon (662 to 691 nm, red) (MNXM145691) [side 1] = 1000 Photon (380 to 750 nm, visible spectrum) (MNXM145712) [side 2]
Not balanced or not checked. Transport between compartments.

The same reaction in each source database:
- ModelSEED: photon (380 to 750 nm, visible spectrum) [outside] = 0.220793969935 photon (608 to 666 nm, orange/red) [inside] + 0.63834334497 photon (659 to 684 nm, red) [inside] + 0.733622391471 photon (662 to 691 nm, red) [inside]

Names: spectral decomposition of an optimized LED for growth; R_PRISM_design_growth

Source identifiers: ModelSEED rxn34341
MetaNetX MNXR180644
